Carbon Dioxide
Homo sapiens, Comparative Toxicogenomics Database, MeSH D002245

Carbon Dioxide results in increased expression of protein:
- IL2 (PMID 37661366)

Interactions in context:
- CRH protein results in increased susceptibility to Carbon Dioxide (PMID 8957205)
- [[Vehicle Emissions results in increased abundance of Air Pollutants] which results in increased abundance of Carbon Dioxide] which results in increased expression of MIR29A mRNA (PMID 29980036)
- [Bicarbonates co-treated with Carbon Dioxide] promotes the reaction [SOD1 protein binds to peroxycarbonic acid] (PMID 19243126)
- [[Bicarbonates co-treated with Carbon Dioxide] promotes the reaction [SOD1 protein binds to peroxycarbonic acid]] which results in increased reduction of peroxycarbonic acid (PMID 19243126)
- [[[Bicarbonates co-treated with Carbon Dioxide] promotes the reaction [SOD1 protein binds to peroxycarbonic acid]] which results in increased reduction of peroxycarbonic acid] which results in increased chemical synthesis of Carbonates (PMID 19243126)
- [Bicarbonates co-treated with Carbon Dioxide] promotes the reaction [SOD1 protein results in increased metabolism of Hydrogen Peroxide] (PMID 19243126)
- [SOD1 protein results in increased metabolism of Hydrogen Peroxide] results in increased oxidation of [Bicarbonates co-treated with Carbon Dioxide] (PMID 19243126)
- [[SOD1 protein results in increased metabolism of Hydrogen Peroxide] results in increased oxidation of [Bicarbonates co-treated with Carbon Dioxide]] which results in increased chemical synthesis of Carbonates (PMID 19243126)
- [[Vehicle Emissions results in increased abundance of Air Pollutants] which results in increased abundance of Carbon Dioxide] which affects the expression of SYNCRIP mRNA (PMID 29980036)
- TRH protein results in increased susceptibility to Carbon Dioxide (PMID 8957205)

Effects on cell and tissue processes:
- Carbon Dioxide results in decreased cognition, in Brain (PMID 25029649, 26502459)
- [[Vehicle Emissions results in increased abundance of Air Pollutants] which results in increased abundance of Carbon Dioxide] which affects miRNA transcription, in Blood Cells (PMID 29980036)
- [Carbon Dioxide co-treated with Oxygen deficiency] results in increased regulation of blood pressure, in Cardiovascular System (PMID 7924126)
- Carbon Dioxide results in increased regulation of blood pressure, in Blood Vessels (PMID 3281927)
- [Carbon Dioxide co-treated with Oxygen deficiency] results in increased regulation of heart rate, in Heart (PMID 7924126)
- Carbon Dioxide results in increased regulation of heart rate, in Heart (PMID 3281927)
